Text mining of the figure suggests these Homo sapiens genes: GLC1P, FBP1, MAL, PCK1, PCK2, PC, CIT, FBP2

Caption: Gluconeogenesis, the formation of glucose from non-carbohydrate precursors such as amino acids or lactate, is in part the reversal of glycolysis. Phosphoenolpyruvate carboxykinase, which exists as a mitochondrial (PCK2) and a cytosolic isoform (PCK1), mediates the initial step of gluconeogenesis and links the TCA cycle (citric acid cycle, Krebs cycle) and glycolysis/gluconeogenesis. Further steps in gluconeogenesis (red arrows) are mediated by bi-directional glycolytic/gluconeogenesis enzymes and the downstream enzymes fructose-1,6-bisphosphatase (FBPase) and glucose-6-phosphatase (G6PC). Abbreviated gluconeogenesis allows the synthesis of cellular building blocks from non-carbohydrate precursors (red boxes) and requires the action of PCK1/2 and to some extent also FBP1/2. Biosynthetic pathways independent of gluconeogenesis are depicted in blue.
Paper: Gluconeogenesis in cancer cells – repurposing of a starvation-induced metabolic pathway?. Gabriele Grasmann, et al. Biochim Biophys Acta Rev Cancer. ;1872(1):24-36. PMC6894939, F2
Pathway figure: Gluconeogenesis in cancer cells – repurposing of a starvation-induced metabolic pathway?
